Organism: Escherichia coli K-12

Subunits:
PTS system glucose-specific EIICB component (ptsG, UniProt P69786), 2 copies, EC 2.7.1.69. Involved in protein-N(PI)-phosphohistidine-sugar phosphotransferase activity. The phosphoenolpyruvate-dependent sugar phosphotransferase system (sugar PTS), a major carbohydrate active -transport system, catalyzes the phosphorylation of incoming sugar substrates concomitantly with their translocation across the cell membrane. This system is involved in glucose transport. This enzyme is also a chemoreceptor monitoring the environment for changes in sugar concentration.
Glucose-specific phosphotransferase enzyme IIA component (crr, UniProt P69783), EC 2.7.1.-. Involved in sugar:hydrogen symporter activity. The phosphoenolpyruvate-dependent sugar phosphotransferase system (sugar PTS), a major carbohydrate active -transport system, catalyzes the phosphorylation of incoming sugar substrates concomitantly with their translocation across the cell membrane. This system is involved in glucose transport.

Transport:
β-D-Glucose: Periplasmic Space => Cytoplasm; transporter in Inner Membrane
Glucosamine [Extracellular Space] + HPr - phosphorylated [Cytosol] => Glucosamine 6-phosphate [Cytosol] + HPr [Cytosol]; enzyme in Inner Membrane
Glucosamine [Periplasmic Space] + HPr - phosphorylated [Cytosol] => Glucosamine 6-phosphate [Cytosol] + HPr [Cytosol]; enzyme in Inner Membrane
α-D-Glucose [Extracellular Space] + HPr - phosphorylated [Cytosol] => HPr [Cytosol]; enzyme in Inner Membrane
β-D-Glucose [Periplasmic Space] + HPr - phosphorylated [Cytosol] => β-D-Glucose 6-phosphate [Cytosol] + HPr [Cytosol]; enzyme in Inner Membrane
D-Glucose [Periplasmic Space] + [PTS enzyme I]-Nπ-phospho-L-histidine [Cytosol] => β-D-glucose 1-phosphate [Cytosol] + [PTS enzyme I]-L-histidine [Cytosol]; enzyme in Inner Membrane

Enzyme or complex: glucose PTS permease